LncRNAs integrating nutrition with cancer susceptibility and prevention
LncRNAs at the Crossroads of Precision Nutrition and Cancer Chemoprevention. Camelia Munteanu, et al. Cancers (Basel). 2026 Feb;18(3). PMC12897057, F1

LncRNAs integrating nutrition with cancer susceptibility and prevention. Nutritional inputs, including polyphenols, flavonoids, alkaloids, polyunsaturated fatty acids (PUFAs), vitamins probiotics, postbiotics, and trace elements from the diet, modulate lncRNA expression and function within genetic and epigenetic contexts. As regulatory hubs, lncRNAs integrate these signals to shape key biological processes, including metabolic state, inflammation, chromatin accessibility, redox balance, microbiome interactions, and cellular stemness. These upstream effects converge on cell signaling pathways, shifting the balance between oncogenic and tumor-suppressive programs and ultimately influencing cancer susceptibility or prevention
